11-cis-Retinal (cpd01430) in ModelSEED biochemistry

formula C20H28O, charge 0, mass 284.0; SMILES CC1=C(/C=C/C(C)=C/C=C\C(C)=C\C=O)C(C)(C)CCC1; InChIKey NCYCYZXNIZJOKI-IOUUIBBYSA-N

Synonyms: (2E,4Z,6E,8E)-3,7-dimethyl-9-(2,6,6-trimethylcyclohex-1-en-1-yl)nona-2,4,6,8-tetraenal; 11-cis-retinene; 11-cis-vitamin A aldehyde; 11-cis-Retinene; 11-cis-Vitamin A aldehyde; cis-retinal

KEGG C02110; MetaCyc CPD-881; ChEBI 16066; BiGG retinal_11_cis

Formed in:
- Retinal <=> 11-cis-Retinal (rxn01532, EC 5.2.1.3)
- Rhodopsin <=> 11-cis-Retinal (rxn06275)
- NADP + 11-cis-Retinol <=> NADPH + H+ + 11-cis-Retinal (rxn11891, EC 1.1.1.-)
- 11C-Retinal-RALBPs <=> 11-cis-Retinal + Retinaldehyde-binding-proteins (rxn22999)
- 2 NADH + 2 O2 + 2 H+ + beta-Carotene => 2 H2O + 2 NAD + Retinal + 11-cis-Retinal (rxn23621, EC 1.14.13.-)
- O2 + beta-Carotene => Retinal + 11-cis-Retinal (rxn41484, EC 1.13.11.65)
Consumed in:
- NADH + H+ + 11-cis-Retinal <=> NAD + 11-cis-Retinol (rxn02183, EC 1.1.1.315)
- 11-cis-Retinal <=> Iodopsin (rxn02714)
- 11-cis-Retinal + IRBPs <=> Retinal-IRBPs (rxn23015)
- 2 H+ + 11-cis-Retinal <=> H2O + Rhodopsin (rxn35467)
- 11-cis-Retinal + IRBPs <=> (nothing) (rxn46142)
- H2O + NAD + 11-cis-Retinal => NADH + 2 H+ + 11-cis-retinoate (rxn52407)